Coenzyme A biosynthesis in Ehrlichia canis (strain Jake)

Class: Cofactor biosynthesis

Sub-pathway: CoA from (R)-pantothenate
Step 1 of 5: Type III pantothenate kinase, gene coaX (Ecaj_0177), UniProt Q3YSS7, EC 2.7.1.33
  (R)-pantothenate + ATP = (R)-4'-phosphopantothenate + ADP + H(+) [RHEA:16373]
  Cofactors: NH4(+), K(+)
  Location: Cytoplasm
  Function: Catalyzes the phosphorylation of pantothenate (Pan), the first step in CoA biosynthesis.
  Evidence for the pathway: by sequence model
Step 5 of 5: Dephospho-CoA kinase, gene coaE (Ecaj_0277), UniProt Q3YSI1, EC 2.7.1.24
  3'-dephospho-CoA + ATP = ADP + CoA + H(+) [RHEA:18245]
  Location: Cytoplasm
  Function: Catalyzes the phosphorylation of the 3'-hydroxyl group of dephosphocoenzyme A to form coenzyme A.
  Evidence for the pathway: by sequence model
